# Hot water extract of Mycobacterium tuberculosis
KEGG drug D08746
Also called: Ancer (TN)

Properties
- Source: Mycobacterium tuberculosis

Efficacy
- Antileukopenic

Classification
- Therapeutic category of drugs in Japan > 3  Agents affecting metabolism > 33  Blood and body fluid agents > 339  Miscellaneous > 3399  Others

Comment
- Therapeutic category: 3399
- Product: D08746<JP>

Cross-references
- PubChem: 96025429
